A compound

Properties:
Formula: C10H11NO2
Exact mass: 177.0790
Mol weight: 177.20

Classification:
Narcotics and psychotropics in Japan [br08308.html] > Stimulants by Control Act Article 2 Appended Table and Cabinet Order

The compound described above: 2-Phenyl-3-oxobutanamide
KEGG compound C22820
Also called: alpha-Phenylacetoacetamide; 3-Oxo-2-phenylbutanamide

Cross-references:
PubChem: 497620175
